MNXR203785: reaction in the MetaNetX namespace

Reaction: AH2 (MNXM1105763) + 3,3'-diiodo-L-thyronine (MNXM732211) = iodide (MNXM1371248) + A (MNXM35) + 3-iodo-L-thyronine (MNXM6832)
Not balanced or not checked.
Compounds:
- AH2 (MNXM1105763; chebi:17499), H4*, charge 0, SMILES [H][*]([H])([H])[H]
- 3,3'-diiodo-L-thyronine (MNXM732211; chebi:176514), C15H13I2NO4, charge 0, SMILES [NH3+][C@@H](CC1=CC(I)=C(OC2=CC=C(O)C(I)=C2)C=C1)C(=O)[O-]
- iodide (MNXM1371248; chebi:16382), I, charge -1, SMILES [I-]
- A (MNXM35; chebi:13193), H4*, charge 0, SMILES [H][*]([H])([H])[H]
- 3-iodo-L-thyronine (MNXM6832; chebi:232627), C15H14INO4, charge 0, SMILES [NH3+][C@@H](CC1=CC=C(OC2=CC=C(O)C=C2)C(I)=C1)C(=O)[O-]

The same reaction in each source database:
- Rhea 83783: 3-iodo-L-thyronine + iodide + A + H(+) = 3,3'-diiodo-L-thyronine + AH2
